Regulon: MlnR regulon
Species: Stenotrophomonas maltophilia K279a
Database: RegPrecise 3
Biological process: Malonate metabolism
Regulator family: GntR/Others
Regulator locus tag: Smlt1224
Regulog: MlnR - Xanthomonadales
Regulator type: Transcription factor
Size: 9 genes in 1 operons
Method: comparative genomics reconstruction; positions are relative to the first gene's start codon

Regulated operons:
Operon mdcA-mdcC-mdcD-mdcE-mdcG-mdcB-mdcH-matC-mlnR
  Site: GTAATTATGTCGTAATTAC at -44 (score 6.5)
  mdcA (Smlt1232): Malonate decarboxylase alpha subunit
  mdcC (Smlt1231): Malonate decarboxylase delta subunit
  mdcD (Smlt1230): Malonate decarboxylase beta subunit
  mdcE (Smlt1229): malonate decarboxylase subunit, involved in the stability of the enzyme complex
  mdcG (Smlt1228): malonate decarboxylase subunit, Holo-ACP synthase
  mdcB (Smlt1227): Triphosphoribosyl-dephospho-CoA synthetase (EC 2.7.8.25)
  mdcH (Smlt1226): Malonyl CoA acyl carrier protein transacylase (EC 2.3.1.39)
  matC (Smlt1225): malonate transporter
  mlnR (Smlt1224): Transcriptional regulator of malonate metabolism, GntR family
